# validamycin A dioxygenase
KEGG ortholog K21036
Symbol: vldW
EC: 1.14.11.52

[Reactions catalysed]
  Validamycin A + 2-Oxoglutarate + Oxygen <=> Validamycin B + Succinate + CO2 (R11340)

[Pathways]
  Acarbose and validamycin biosynthesis (map00525)
  Biosynthesis of secondary metabolites (map01110)

[Functional classification]
  Enzymes > 1. Oxidoreductases > 1.14  Acting on paired donors, with incorporation or reduction of molecular oxygen > 1.14.11  With 2-oxoglutarate as one donor, and incorporation of one atom of oxygen into each donor > 1.14.11.52  validamycin A dioxygenase

[Cross-references]
  COG: COG3491

[References]
  Singh D et al. Genetic localization and heterologous expression of validamycin biosynthetic gene cluster isolated from Streptomyces hygroscopicus var. limoneus KCCM 11405 (IFO 12704). Gene 376:13-23 (2006) doi:10.1016/j.gene.2005.12.035
  Almabruk KH et al. The alpha-ketoglutarate/Fe(II)-dependent dioxygenase VldW is responsible for the formation of validamycin B. Chembiochem 13:2209-11 (2012) doi:10.1002/cbic.201200464
